Organism: Yersinia pestis bv. Antiqua (strain Angola)

Sub-pathway: pyridoxine 5'-phosphate from D-erythrose 4-phosphate
Step 2 of 5: Erythronate-4-phosphate dehydrogenase, gene pdxB (YpAngola_A0364), UniProt A9R7V0, EC 1.1.1.290
  4-phospho-D-erythronate + NAD(+) = (R)-3-hydroxy-2-oxo-4-phosphooxybutanoate + NADH + H(+) [RHEA:18829]
  Location: Cytoplasm
  Function: Catalyzes the oxidation of erythronate-4-phosphate to 3-hydroxy-2-oxo-4-phosphonooxybutanoate.
  Evidence for the pathway: by sequence model
Step 3 of 5: Phosphoserine aminotransferase, gene serC (YpAngola_A1952), UniProt A9R7I1, EC 2.6.1.52
  O-phospho-L-serine + 2-oxoglutarate = 3-phosphooxypyruvate + L-glutamate [RHEA:14329]
  4-(phosphooxy)-L-threonine + 2-oxoglutarate = (R)-3-hydroxy-2-oxo-4-phosphooxybutanoate + L-glutamate [RHEA:16573]
  Cofactors: pyridoxal 5'-phosphate
  Location: Cytoplasm
  Evidence for the pathway: by sequence model
Step 4 of 5: 4-hydroxythreonine-4-phosphate dehydrogenase, gene pdxA (YpAngola_A0771), UniProt A9QZY9, EC 1.1.1.262
  4-(phosphooxy)-L-threonine + NAD(+) = 3-amino-2-oxopropyl phosphate + CO2 + NADH [RHEA:32275]
  Cofactors: Zn(2+), Mg(2+), Co(2+)
  Location: Cytoplasm
  Evidence for the pathway: by sequence model

Pathway: pyridoxine 5'-phosphate biosynthesis (cofactor biosynthesis) in Yersinia pestis bv. Antiqua (strain Angola).
